Organism: Homo sapiens
Source: Vesiclepedia, tissue

Members (3860):
1. MCL1, MCM3, MCM5, MCM8, MCPH1, MCTS1, MDC1, MDGA1, MDH1, MDN1, ME2, ME3, MECOM, MECP2, MECR, MED1, MED12L, MED15, MED25, MED30, MEF2A, MEGF10, MEGF11, MEGF6, MEGF8, MEIS1, MEOX1, MEP1A, MEPCE, MESP2, METTL1, METTL3, MEX3A, MEX3C, MEX3D, MFAP2, MFN1, MFSD1, MFSD4A, MFSD6, MFSD6L, MFSD9, MGA, MGAT5B, MGMT, MGST1, MGST3, MIA3, MICA, MICB
2. MIER3, MINAR1, MINK1, MIPEP, MKLN1, MKRN1, MLEC, MLH3, MLLT6, MLNR, MLX, MLXIP, MMAB, MMP11, MMP16, MMP20, MMP21, MMP9, MMRN1, MMS19, MN1, MORC2, MORC3, MORC4, MORN1, MOV10L1, MPDZ, MPEG1, MPG, MPND, MPPE1, MPPED1, MPRIP, MPZL1, MRC1, MRC2, MRM1, MRPL12, MRPL45, MRPL52, MSC, MSH2, MSH3, MSH5, MSH6, MSL1, MSRA, MSRB2, MSRB3, MST1
3. MST1R, MSX1, MT-ND2, MT-ND4, MT1A, MT1B, MT1F, MT1X, MT2A, MT3, MTCH1, MTF2, MTHFD1, MTHFD2, MTHFD2L, MTHFR, MTHFS, MTMR1, MTMR10, MTMR14, MTMR2, MTMR3, MTO1, MTOR, MTPAP, MTR, MTREX, MTSS2, MTX1, MTX3, MUC1, MUC12, MUC13, MUC16, MUC19, MUC2, MUC20, MUC3A, MUC4, MUC5AC, MUC5B, MUC6, MUC7, MUS81, MXRA5, MXRA8, MYADM, MYCBP2, MYCN, MYD88
4. MYEF2, MYH10, MYH14, MYH15, MYH9, MYNN, MYO15A, MYO16, MYO18A, MYO18B, MYO1B, MYO1D, MYO5A, MYO5B, MYO6, MYO7B, MYO9A, MYOM3, MYT1L, N4BP2, NAA16, NAA35, NACC2, NAE1, NAGK, NAGLU, NAGS, NALF2, NAP1L2, NAT14, NAV1, NAV2, NAV3, NBEA, NBEAL2, NBN, NBPF14, NBR1, NCAN, NCAPD2, NCAPG, NCAPH2, NCKAP5, NCKAP5L, NCL, NCOA1, NCOA2, NCOA3, NCOA5, NCOA6
5. NCOA7, NCOR1, NCOR2, NDEL1, NDUFA10, NDUFA11, NDUFA4L2, NDUFB11, NDUFB9, NDUFS1, NDUFS4, NDUFS7, NEB, NECTIN1, NECTIN2, NECTIN3, NECTIN4, NEFM, NEIL1, NEK10, NEK11, NEK4, NEK8, NEK9, NELL1, NEO1, NEU4, NEURL4, NEXMIF, NF1, NFATC1, NFATC2, NFATC4, NFKB2, NFKBIE, NFRKB, NFX1, NHERF2, NHLRC1, NHS, NHSL1, NHSL3, NID2, NINJ1, NINL, NIPBL, NIPSNAP1, NKD1, NKX2-1, NKX2-6
6. NKX3-2, NKX6-1, NLE1, NLGN1, NLGN2, NLGN4Y, NLRC4, NLRC5, NLRP10, NLRP9, NMBR, NMRAL1, NOB1, NOBOX, NOL9, NOM1, NONO, NOP2, NOP53, NOP56, NOP58, NOS1, NOS3, NOSTRIN, NOTCH1, NOTCH2, NOTCH3, NOTCH4, NOX3, NOX5, NPAT, NPC1L1, NPDC1, NPHP3, NPHS1, NPNT, NPR1, NPR3, NPVF, NR1D1, NR1H3, NR2E3, NRG3, NRIP1, NRK, NRM, NRP1, NRSN2, NRXN1, NRXN2
7. NRXN3, NSD1, NSD2, NSD3, NSUN6, NT5C1B, NT5E, NT5M, NTAQ1, NTRK1, NUAK2, NUDC, NUDT18, NUDT19, NUMBL, NUP153, NUP210L, NUP214, NUP35, NUP42, NUP58, NUP88, NUP98, NXPH4, NYNRIN, NYX, OAS3, OBSCN, OCRL, OGDH, OGFOD2, OGT, OLIG1, OLIG2, ONECUT2, ONECUT3, OPA1, OPLAH, OPN3, OPRD1, OR10H5, OR10J1, OR10X1, OR11H2, OR12D3, OR13C2, OR13C5, OR1L6, OR2A5, OR2AE1
8. OR2AK2, OR2AP1, OR2D2, OR2G6, OR2J3, OR2L13, OR2L2, OR2T34, OR2T8, OR4N2, OR52A1, OR52B6, OR52R1, OR5A2, OR5AP2, OR5D13, OR6P1, OR6X1, OR6Y1, OR8A1, OR8B2, OR8D4, OR8S1, ORAI2, ORM2, ORMDL3, OSBP, OSBP2, OSBPL10, OSBPL1A, OSBPL3, OSBPL6, OSBPL8, OSGEP, OSR2, OTOF, OTOG, OTOL1, OTOP1, OTOP3, OTUD1, OTUD7A, OTUD7B, OVCH1, OVCH2, OXT, OXTR, P2RX1, P2RX6, P2RX7
9. P2RY2, P4HA1, P4HB, PABIR1, PABIR3, PABPC3, PABPC4, PABPN1, PACS1, PACS2, PADI2, PAFAH2, PAK2, PALB2, PALM, PAM, PAN2, PAN3, PANK1, PANK4, PANX2, PAPOLB, PAPPA2, PAPSS1, PAQR6, PARG, PARL, PARN, PARP10, PARP14, PARP15, PARP4, PARP6, PARP8, PARVB, PASK, PATL1, PAX1, PAX2, PAX9, PBRM1, PBX1, PBX3, PCCA, PCCB, PCDH12, PCDH20, PCDH8, PCDHAC1, PCDHGB1
10. PCDHGB4, PCDHGC4, PCGF3, PCLO, PCM1, PCNT, PCOLCE, PCSK1N, PCSK4, PCSK5, PCSK6, PCYOX1L, PDCD2L, PDCD6IP, PDCL, PDE11A, PDE3A, PDE4B, PDE4D, PDE5A, PDE6A, PDE6C, PDF, PDGFRA, PDGFRL, PDHA2, PDIA2, PDK3, PDLIM2, PDP1, PDPR, PDS5A, PDS5B, PDYN, PDZD2, PDZD4, PDZK1, PEAR1, PEG10, PELI1, PELO, PELP1, PEMT, PER1, PER3, PEX1, PEX11G, PEX5, PF4V1, PFAS
11. PFKFB3, PFKFB4, PFKL, PFKM, PFKP, PGAP6, PGBD5, PGD, PGGHG, PGGT1B, PGLS, PGM2L1, PGM5, PHAF1, PHC1, PHC2, PHETA1, PHF1, PHF10, PHF23, PHF6, PHF8, PHGDH, PHKB, PHLPP1, PHTF1, PI4KA, PI4KB, PIAS3, PIGR, PIGW, PIH1D1, PIH1D2, PIK3C2G, PILRA, PINX1, PIP4P1, PIP5K1C, PITPNM1, PITRM1, PITX3, PIWIL2, PIWIL4, PJA1, PKD1, PKD1L1, PKD1L2, PKD2, PKDREJ, PKHD1
12. PKHD1L1, PKLR, PKP2, PKP3, PKP4, PLA2G3, PLA2G6, PLAU, PLB1, PLCB1, PLCD1, PLCE1, PLCG1, PLCH2, PLCL1, PLCL2, PLEK, PLEKHB1, PLEKHF2, PLEKHG2, PLEKHG4, PLEKHG4B, PLEKHM2, PLG, PLIN2, PLIN4, PLIN5, PLK2, PLS1, PLXNA1, PLXNA3, PLXNA4, PLXNB2, PLXNB3, PLXND1, PM20D2, PMEPA1, PMF1, PMS2, PNMT, PNPLA2, PNPLA3, PNPLA5, PNPLA6, PNPLA7, PNPLA8, POFUT1, POGZ, POLE, POLH
13. POLL, POLM, POLN, POLQ, POLR1A, POLR1G, POLR2A, POLR2F, POLR3A, POLR3E, POM121, PON1, PON2, POTEC, POTEF, POU2F1, POU4F2, PPA2, PPARD, PPAT, PPDPF, PPEF1, PPFIA4, PPFIBP1, PPIF, PPIP5K1, PPM1G, PPM1H, PPM1M, PPP1R10, PPP1R12B, PPP1R12C, PPP1R14B, PPP1R3A, PPP1R3F, PPP1R8, PPP1R9A, PPP1R9B, PPP2R2B, PPP3R1, PPRC1, PPWD1, PRCD, PRCP, PRDM1, PRDM13, PRDM15, PRDM6, PRDM8, PRDX2
14. PRDX3, PREX1, PRKAA1, PRKAG2, PRKAG3, PRKCB, PRMT1, PRMT8, PRNP, PROS1, PROX2, PRPF19, PRPF31, PRPF38A, PRPF38B, PRPF39, PRPF40A, PRR12, PRR23C, PRR5L, PRRC1, PRRT4, PRRX2, PRSS16, PRSS22, PRSS36, PRSS8, PRUNE1, PRX, PSAP, PSCA, PSD, PSD2, PSD3, PSEN1, PSKH2, PSMB10, PSMB4, PSMB5, PSMB7, PSMB9, PSMC4, PSMD1, PSMD13, PSMD14, PSMD2, PSMD8, PSMG4, PSPC1, PSPH
15. PTCH1, PTGDR, PTGES3, PTGFR, PTGIR, PTGR2, PTGR3, PTGS1, PTH1R, PTK7, PTOV1, PTPDC1, PTPN1, PTPN12, PTPN13, PTPN18, PTPN22, PTPN5, PTPN6, PTPRD, PTPRF, PTPRK, PTPRM, PTPRS, PTPRT, PTPRU, PTRH1, PTRH2, PUF60, PUM2, PUS1, PUS7L, PVRIG, PXDN, PXK, PXMP2, PXN, PYGB, PYGL, PYGM, PYGO1, PYHIN1, QARS1, QDPR, QSER1, QSOX1, QSOX2, QTRT1, RAB11FIP1, RAB11FIP5
16. RAB21, RAB33B, RAB3A, RAB3B, RAB3D, RAB5A, RAB6B, RAB9B, RABEP1, RAD18, RAD21L1, RAD51, RAD52, RAD54B, RAD54L2, RAET1E, RAG1, RAI1, RALGDS, RALGPS1, RALY, RALYL, RAMP3, RANBP1, RANBP10, RANBP3, RANBP6, RANGAP1, RAP1GAP2, RAP1GDS1, RAPGEF1, RAPGEF2, RAPGEF3, RAPGEF5, RAPGEFL1, RARB, RARS1, RASA1, RASAL1, RASEF, RASGEF1A, RASGRP1, RASGRP2, RASGRP3, RASIP1, RASSF4, RB1CC1, RBM14, RBM15, RBM15B
17. RBM25, RBM27, RBM3, RBM34, RBM38, RBM4, RBM42, RBM47, RBM5, RBMXL3, RBMY1A1, RBP1, RBPJL, RC3H1, RC3H2, RCC1, RCOR2, RCSD1, RDM1, REC8, RECK, RECQL4, REEP6, RELCH, RELL2, RELN, REM2, REN, REPIN1, REPS1, REPS2, RERE, RERG, REST, RET, RETSAT, REXO4, RFC1, RFC2, RFC4, RFNG, RFPL2, RFTN1, RFX1, RFX2, RFX7, RGL2, RGMB, RGS1, RGS17
18. RGS20, RGS22, RGS4, RGS7, RHCE, RHEB, RHOBTB1, RHOU, RHOXF2, RIC3, RICTOR, RIF1, RIMBP2, RIMBP3, RIMBP3B, RIN2, RIOK1, RIPK3, RIPK4, RMND5B, RNASE4, RNASE7, RNF10, RNF113B, RNF115, RNF123, RNF146, RNF167, RNF181, RNF19A, RNF207, RNF208, RNF213, RNF214, RNF216, RNF217, RNF34, RNF39, RNF44, RNFT1, RNFT2, RNPS1, RO60, ROBO1, ROBO2, ROBO3, ROBO4, ROCK2, ROMO1, ROPN1L
19. ROR1, ROS1, RP1, RPA2, RPAP2, RPF2, RPGR, RPH3AL, RPL10, RPL28, RPLP1, RPP40, RPRD2, RPS6KA5, RPSA, RREB1, RRM2, RRP12, RSAD2, RSF1, RSPO1, RSPO2, RSPO3, RTEL1, RTL1, RTL9, RTN2, RTN3, RTN4, RUBCN, RUFY2, RUFY3, RUNDC1, RUNDC3B, RUNX1T1, RUNX3, RUSC1, RUSC2, RUVBL1, RXFP1, RXFP4, RYK, RYR1, RYR2, SAA1, SAFB, SAFB2, SAGE1, SALL1, SALL2
20. SALL3, SAMD9, SANBR, SAP18, SARDH, SARG, SART1, SASH1, SASH3, SAT1, SATB1, SAXO5, SBF1, SBF2, SBK1, SBK2, SBSN, SCAF1, SCAP, SCAPER, SCARA3, SCARB1, SCARF2, SCGB2A2, SCLY, SCN11A, SCN1A, SCN1B, SCN2A, SCN5A, SCRN3, SCRT1, SCUBE1, SCUBE2, SCUBE3, SDCBP, SDHA, SDK1, SEC13, SEC14L1, SEC14L2, SEC16A, SEC22C, SEC23B, SEC24A, SEC31B, SEL1L3, SELENBP1, SELP, SEMA4F
21. SEMA6C, SEMA6D, SENP6, SEPHS1, SEPHS2, SERINC2, SERINC4, SERINC5, SERPINA10, SERPINA3, SERPINA6, SERPINB11, SERPINB6, SERPIND1, SERPING1, SESTD1, SETD1B, SETD2, SETD5, SETDB2, SETX, SEZ6, SEZ6L, SF3A1, SF3B4, SFMBT2, SFPQ, SFRP5, SFTPA1, SFTPA2, SFTPC, SFTPD, SFXN3, SFXN4, SGCB, SGF29, SGMS2, SGPL1, SGSM1, SGTB, SH2B1, SH2B3, SH2D3A, SH2D3C, SH3BGRL3, SH3BP4, SH3RF3, SH3TC1, SHANK1, SHANK2
22. SHANK3, SHB, SHC1, SHC3, SHF, SHISA7, SHMT2, SHOX2, SHPRH, SHROOM2, SHROOM3, SHROOM4, SIAH2, SIGLEC1, SIGLEC11, SIGLEC15, SIK2, SIK3, SIM2, SIPA1L1, SIRT1, SIRT2, SIRT6, SIVA1, SIX3, SIX5, SKP2, SLAIN1, SLAIN2, SLC12A1, SLC12A4, SLC12A5, SLC12A6, SLC12A8, SLC12A9, SLC13A3, SLC15A1, SLC15A4, SLC16A10, SLC16A2, SLC16A3, SLC16A8, SLC16A9, SLC17A3, SLC17A4, SLC17A6, SLC17A7, SLC17A8, SLC19A4P, SLC1A2
23. SLC1A4, SLC1A6, SLC1A7, SLC20A2, SLC22A10, SLC22A13, SLC22A17, SLC22A23, SLC22A5, SLC22A6, SLC22A9, SLC23A1, SLC23A2, SLC23A3, SLC24A1, SLC24A5, SLC25A1, SLC25A14, SLC25A15, SLC25A16, SLC25A18, SLC25A2, SLC25A22, SLC25A25, SLC25A26, SLC25A28, SLC25A29, SLC25A34, SLC25A35, SLC25A36, SLC25A45, SLC26A11, SLC26A2, SLC26A9, SLC27A1, SLC27A2, SLC29A3, SLC29A4, SLC2A11, SLC2A14, SLC2A3, SLC2A4, SLC2A6, SLC30A10, SLC30A5, SLC34A2, SLC34A3, SLC35A2, SLC35E1, SLC35E4
24. SLC35F1, SLC37A1, SLC38A10, SLC38A6, SLC38A8, SLC39A5, SLC39A9, SLC40A1, SLC41A3, SLC43A1, SLC43A2, SLC44A3, SLC45A2, SLC45A3, SLC46A2, SLC47A2, SLC49A4, SLC4A3, SLC4A8, SLC5A1, SLC5A10, SLC5A2, SLC5A9, SLC66A2, SLC67A1, SLC6A11, SLC6A16, SLC6A19, SLC6A5, SLC7A13, SLC7A2, SLC7A9, SLCO1B3, SLCO2A1, SLCO5A1, SLFN12, SLIT1, SLIT2, SLIT3, SLITRK1, SLITRK6, SMAD6, SMARCA2, SMARCA4, SMARCA5, SMARCC1, SMARCC2, SMARCD1, SMARCD2, SMARCD3
25. SMC2, SMCHD1, SMG1, SMPD1, SMPD3, SMPDL3B, SMTN, SMUG1, SMURF1, SNAP47, SNAPC4, SNCAIP, SNED1, SNRNP200, SNRNP40, SNRPB, SNRPN, SNTB2, SNW1, SNX27, SOBP, SORBS1, SORBS2, SORBS3, SORCS1, SORCS2, SORD, SORL1, SOS2, SOST, SOX1, SOX10, SOX11, SOX2, SOX3, SOX4, SOX5, SOX6, SP1, SP100, SP110, SP140, SP3, SP5, SP9, SPACA4, SPAG17, SPAG6, SPANXD, SPARCL1
26. SPATA12, SPATA13, SPATA2, SPATA22, SPATA2L, SPATA31G1, SPATA31H1, SPATA7, SPATA9, SPCS2, SPCS3, SPEG, SPEN, SPG11, SPG7, SPHK2, SPHKAP, SPINT1, SPIRE2, SPOCD1, SPON1, SPRN, SPRY1, SPSB2, SPTB, SPTBN1, SPTBN4, SQSTM1, SRCAP, SRCIN1, SRF, SRGAP2, SRL, SRP68, SRP72, SRPK3, SRPRA, SRR, SRRM2, SRRM3, SRXN1, SSBP2, SSBP3, SSBP4, SSC5D, SSH1, SSPOP, SSRP1, SST, SSTR1
27. ST13, ST14, ST6GAL2, ST6GALNAC6, STAB1, STAB2, STAC, STAG2, STAM, STARD3, STARD3NL, STARD9, STEAP2, STIM2, STK11IP, STK17A, STK35, STK36, STON2, STRADA, STRBP, STRN3, STRN4, STX1B, STXBP4, STXBP5L, SUCLA2, SUCLG1, SUCLG2, SULT1A4, SULT6B1, SUMF2, SUN1, SUPT5H, SUPT6H, SUPV3L1, SURF4, SUSD5, SUV39H1, SUZ12, SV2B, SVEP1, SYAP1, SYCE1L, SYCP2L, SYDE1, SYMPK, SYN1, SYN3, SYNE1
28. SYNE2, SYNGAP1, SYNGR3, SYNJ1, SYNJ2, SYNPO, SYNRG, SYP, SYPL2, SYT10, SYT13, SYT15, SYT3, SYT8, SYTL1, SYTL2, TACC2, TADA2A, TAF13, TAF15, TAF1C, TAF4, TAF4B, TAF6L, TAGLN3, TANC2, TARBP1, TARS1, TAS2R39, TAS2R43, TAT, TAX1BP1, TBC1D1, TBC1D23, TBC1D24, TBC1D29P, TBC1D5, TBC1D9B, TBCD, TBCE, TBK1, TBL1Y, TBL2, TBL3, TBX1, TCF3, TCF4, TCF7, TCFL5, TCL1B
29. TCN2, TCP1, TCP10L, TCP11, TCP11L1, TCTA, TCTE1, TDRD1, TDRD3, TDRD6, TDRD9, TECPR2, TEKT5, TELO2, TENT4B, TESK1, TESMIN, TET1, TF, TFEB, TFEC, TFF1, TFG, TGFB1, TGFBR2, TGIF1, TGM1, TGM2, TGS1, THADA, THAP4, THAP9, THBS1, THBS2, THBS4, THNSL1, THNSL2, THOC2, THOP1, THRA, THSD4, THSD7B, THTPA, THY1, TIAM2, TIE1, TIGD5, TIMM13, TJP3, TK1
30. TKT, TKTL1, TKTL2, TLK1, TLN1, TLN2, TLNRD1, TLR10, TLR4, TLX2, TM4SF4, TM4SF5, TM6SF1, TM6SF2, TMBIM6, TMCC1, TMED4, TMEM102, TMEM107, TMEM108, TMEM131, TMEM131L, TMEM132A, TMEM132E, TMEM141, TMEM14B, TMEM151A, TMEM151B, TMEM158, TMEM164, TMEM170A, TMEM170B, TMEM176B, TMEM181, TMEM200B, TMEM200C, TMEM201, TMEM205, TMEM209, TMEM214, TMEM215, TMEM229A, TMEM250, TMEM39A, TMEM42, TMEM44, TMEM64, TMEM74, TMEM79, TMEM89
31. TMEM8B, TMIGD1, TMPRSS3, TMPRSS6, TMPRSS9, TMTC3, TMUB2, TNFRSF10B, TNFRSF19, TNFRSF21, TNFRSF6B, TNFRSF9, TNFSF11, TNFSF13, TNIP1, TNIP3, TNK1, TNK2, TNKS1BP1, TNKS2, TNPO2, TNRC18, TNRC6A, TNRC6B, TNRC6C, TNS1, TNS3, TNS4, TOB2, TOGARAM1, TOGARAM2, TOMM22, TOMM70, TOMT, TOP1, TOP2B, TOP3A, TOP3B, TP53, TP53BP1, TP53I13, TP53TG3E, TPCN1, TPCN2, TPD52L2, TPM3, TPO, TPSB2, TRA2A, TRABD
32. TRAF3IP1, TRAF6, TRAK2, TRAPPC10, TRAPPC14, TRAPPC9, TREM2, TREML2, TREX2, TRIB3, TRIL, TRIM16L, TRIM24, TRIM28, TRIM34, TRIM38, TRIM46, TRIM64, TRIM67, TRIM71, TRIM9, TRIO, TRIP12, TRIP6, TRMO, TRMT6, TRMT61B, TRNP1, TRPC1, TRPC5, TRPM1, TRPM3, TRPM4, TRPM5, TRPS1, TRPV4, TRPV5, TRRAP, TRUB2, TSC2, TSC22D1, TSEN34, TSHZ3, TSKS, TSPAN15, TSPAN31, TSPAN32, TSPAN33, TSPOAP1, TSPYL5
33. TTBK1, TTBK2, TTC16, TTC22, TTC28, TTC38, TTC9B, TTLL10, TTLL11, TTLL6, TTN, TTYH1, TUBA1A, TUBA4A, TUBB6, TUBD1, TUBE1, TUFM, TULP2, TULP4, TWIST1, TXLNA, TXN, TXNDC16, TXNRD1, TYMP, TYRO3, TYW3, U2AF2, UAP1, UBA1, UBA5, UBAP2, UBAP2L, UBE2E2, UBE2G2, UBE2I, UBE2O, UBE2S, UBOX5, UBQLN1, UBQLN2, UBR2, UBR3, UBR4, UBR5, UBXN11, UCHL5, UCP2, UCP3
34. UFSP1, UGGT1, UGGT2, UGT1A3, UGT2B7, UGT3A1, UIMC1, ULK1, ULK2, UMODL1, UNC119B, UNC13A, UNC13B, UNC13D, UNC45A, UNC45B, UNC5A, UNC5B, UNC5D, UNC80, UPB1, UPP1, URB1, URGCP, USE1, USH2A, USP11, USP13, USP16, USP19, USP25, USP31, USP34, USP35, USP4, USP42, USP43, USP47, USP48, USP51, USP53, USPL1, UTRN, UTY, VAMP1, VAMP2, VASN, VAT1L, VCAM1, VCAN
35. VCL, VDR, VEGFB, VGLL4, VIL1, VIPR2, VKORC1, VKORC1L1, VN1R4, VPS13A, VPS13B, VPS13C, VPS13D, VPS28, VPS36, VPS37A, VPS53, VSIG10, VSIG2, VSIG4, VWA1, VWA5A, VWA5B1, VWDE, VWF, WAPL, WASHC2A, WASHC4, WBP4, WDCP, WDFY4, WDR11, WDR19, WDR25, WDR27, WDR31, WDR36, WDR37, WDR45, WDR46, WDR48, WDR59, WDR6, WDR62, WDR7, WDR70, WDR81, WDR87, WDR90, WDSUB1
36. WFDC10A, WFDC3, WHRN, WIPF1, WNK2, WRN, WSCD1, WTIP, WWC3, WWOX, XDH, XIRP1, XIRP2, XKR4, XPNPEP1, XPO5, XRN2, YAP1, YBX1, YBX2, YEATS2, YLPM1, YME1L1, YOD1, YTHDC2, YTHDF1, YTHDF2, YTHDF3, ZAN, ZAP70, ZAR1L, ZBP1, ZBTB10, ZBTB16, ZBTB20, ZBTB22, ZBTB32, ZBTB34, ZBTB4, ZBTB42, ZBTB47, ZBTB7B, ZBTB8A, ZBTB8B, ZC3H10, ZC3H12A, ZC3H14, ZC3H15, ZC3H18, ZC3H3
37. ZC3H6, ZC3HAV1, ZCCHC2, ZCCHC8, ZDHHC14, ZDHHC18, ZDHHC3, ZFAND5, ZFHX2, ZFHX3, ZFHX4, ZFP36L1, ZFP41, ZFP62, ZFPM1, ZFTA, ZFYVE26, ZFYVE27, ZHX1, ZHX3, ZIM2, ZKSCAN2, ZMAT3, ZMIZ2, ZMYM1, ZMYM2, ZMYM3, ZMYND15, ZNF142, ZNF16, ZNF180, ZNF207, ZNF217, ZNF234, ZNF236, ZNF264, ZNF276, ZNF280A, ZNF281, ZNF282, ZNF292, ZNF326, ZNF333, ZNF345, ZNF346, ZNF358, ZNF382, ZNF384, ZNF385C, ZNF414
38. ZNF423, ZNF428, ZNF432, ZNF443, ZNF444, ZNF445, ZNF462, ZNF467, ZNF469, ZNF488, ZNF503, ZNF512B, ZNF513, ZNF516, ZNF518B, ZNF536, ZNF541, ZNF546, ZNF569, ZNF575, ZNF607, ZNF608, ZNF609, ZNF618, ZNF619, ZNF628, ZNF638, ZNF641, ZNF646, ZNF683, ZNF687, ZNF691, ZNF696, ZNF703, ZNF716, ZNF729, ZNF737, ZNF74, ZNF746, ZNF750, ZNF76, ZNF765, ZNF782, ZNF8, ZNF831, ZNF853, ZNF862, ZNF875, ZNFX1, ZNRF1
39. ZP3, ZRANB2, ZSCAN5B, ZSWIM4, ZSWIM6, ZSWIM9, ZWINT, ZXDA, ZYX, ZZEF1

Category: Serum (part 2 of 2)